Regulator: S3I-201
Type: chemical
Organism: Homo sapiens
Identifier: CHEBI:91224

Targets:
- S3I-201 (chemical) down-regulates STAT3 by chemical inhibition. Other